# testis associated actin remodelling kinase 1
Class: enzyme
Family: TESK subfamily
Genes: human TESK1; mouse Tesk1; rat Tesk1

Ligands:
- compound 30 [PMID: 22902653] (inhibitor, inhibition; pIC50 5.9; human; PMID 22902653)
- compound 31 [PMID: 22902653] (inhibitor, inhibition; pIC50 6.3; human; PMID 22902653)
- compound 35 [PMID: 22902653] (inhibitor, inhibition; pIC50 4.5; human; PMID 22902653)